One subsystem of Richards2016 - Genome-scale metabolic reconstruction of Methanococcus maripaludis (iMR539) (BioModels BIOMD0000001099), a genome-scale metabolic model of Methanococcus maripaludis: 16 reactions and 12 genes.

reaction | equation | compartment | EC | gene rule | PMID
(S)-3-Hydroxy-3-methylglutaryl-CoA acetoacetyl-CoA-lyase | Acetyl-CoA + H2O + Acetoacetyl-CoA -> H+ + CoA + HMG-CoA | cytosol | 2.3.3.10, 4.1.3.5 | MMP1211 | -
(R)-Mevalonate:NADP+ oxidoreductase (CoA acylating) | 2 H+ + 2 NADPH + HMG-CoA -> CoA + 2 NADP + Mevalonic acid | cytosol | 1.1.1.34 | MMP0087 | -
ATP:(R)-mevalonate 5-phosphotransferase | ATP + Mevalonic acid <-> ADP + 5-phosphomevalonate | cytosol | 2.7.1.36 | MMP1335 | -
5-diphosphomevalonate carboxylase | 5-phosphomevalonate <-> CO2 + Isopentenyl phosphate | cytosol | 4.1.1.33 | - | -
Isopentenyl phosphate kinase | Phosphate + Isopentenyl phosphate <-> Isopentenyldiphosphate | cytosol | - | MMP1645 | -
trans,trans-Farnesyl-diphosphate:isopentenyl-diphosphate | Isopentenyldiphosphate + Farnesyldiphosphate -> PPi + Geranylgeranyl diphosphate | cytosol | 2.5.1.29 | MMP0045 | -
Geranylgeranylglyceryl phosphate synthase | Geranylgeranyl diphosphate + Glycerol-3-phosphate <-> PPi + sn-3-O-(Geranylgeranyl)glycerol 1-phosphate | cytosol | 2.5.1.41 | MMP0007 | -
Geranylgeranyl diphosphate:sn-3-O-(geranylgeranyl)glycerol | Geranylgeranyl diphosphate + sn-3-O-(Geranylgeranyl)glycerol 1-phosphate <-> PPi + 2,3-Bis-O-(geranylgeranyl)glycerol 1-phosphate | cytosol | 2.5.1.42 | MMP1677 | -
CTP:2,3-bis-O-(geranylgeranyl)-sn-glycerol-1-phosphatecytidylyltransferase | CTP + 2,3-Bis-O-(geranylgeranyl)glycerol 1-phosphate <-> PPi + CDP-2,3-bis-O-(geranylgeranyl)-sn-glycerol | cytosol | 2.7.7.67 | MMP1698 | -
Archaetidylserine synthase | L-Serine + CDP-2,3-bis-O-(geranylgeranyl)-sn-glycerol <-> CMP + Archaetidylserine[c0] | cytosol | - | MMP1171 | -
Archaetidylserine Digeranylgeranylglycerophospholipid reductase | 8 H2 + Archaetidylserine[c0] <-> Saturated_Archaetidylserine[c0] | cytosol | - | MMP0388 | -
CDP-Archaeol Digeranylgeranylglycerophospholipid reductase | 8 H2 + CDP-2,3-bis-O-(geranylgeranyl)-sn-glycerol <-> Saturated_CDP-archaeol[c0] | cytosol | - | MMP0388 | -
Isopentenyl-diphosphate delta3-delta2-isomerase | Isopentenyldiphosphate <-> DMAPP | cytosol | 5.3.3.2 | MMP0043 | -
Dimethylallyl-diphosphate:isopentenyl-diphosphate | Isopentenyldiphosphate + DMAPP <-> PPi + Geranyldiphosphate | cytosol | 2.5.1.1, 2.5.1.10, 2.5.1.29 | MMP0045 | -
Geranyl-diphosphate:isopentenyl-diphosphate geranyltrans-transferase | Isopentenyldiphosphate + Geranyldiphosphate <-> PPi + Farnesyldiphosphate | cytosol | 2.5.1.1, 2.5.1.10, 2.5.1.29 | MMP0045 | -
sn-Glycerol-3-phosphate:NAD+ 2-oxidoreductase | H+ + NADH + Glycerone-phosphate <-> NAD + Glycerol-3-phosphate | cytosol | 1.1.1.8, 1.1.1.94, 1.1.1.261 | MMP0225 | -

Subsystem: Archaeal Lipids